# integrin-linked kinase-associated serine/threonine phosphatase 2C
KEGG ortholog K17500
Symbol: ILKAP
EC: 3.1.3.16

[Functional classification]
KEGG Orthology (KO) > Brite Hierarchies > Protein families: metabolism > Protein phosphatases and associated proteins
Enzymes > 3. Hydrolases > 3.1  Acting on ester bonds > 3.1.3  Phosphoric-monoester hydrolases > 3.1.3.16  protein-serine/threonine phosphatase
Protein phosphatases and associated proteins > Protein serine/threonine phosphatases > Mg2+- or Mn2+- dependent protein phosphatases (PPMs) > PPM1 phosphatases (PP2C)

[Genes in model organisms]
Homo sapiens (human): ILKAP
Mus musculus (house mouse): Ilkap
Caenorhabditis elegans (nematode): ilkp-1
Arabidopsis thaliana (thale cress): AT1G18030
Rattus norvegicus (rat): Ilkap
Danio rerio (zebrafish): ilkap
Oryza sativa japonica (Japanese rice): OsPP2C67, OsPP2C69

[Cross-references]
GO: 0004722

[References]
Leung-Hagesteijn C et al. Modulation of integrin signal transduction by ILKAP, a protein phosphatase 2C associating with the integrin-linked kinase, ILK1. EMBO J 20:2160-70 (2001) doi:10.1093/emboj/20.9.2160
